MNXR181092: alcohol dehydrogenase [NAD(P)+]

Reaction: (1S,2S,4S)-dihydrocarveol + NADP(+) = (S)-(-)-citronellal + NADPH
Not balanced or not checked.
EC numbers: 1.1.1.71 (alcohol dehydrogenase [NAD(P)(+)])

The same reaction in each source database:
- ModelSEED rxn35756 (alcohol dehydrogenase [NAD(P)+]; ALCOHOL-DEHYDROGENASE-NADP+-RXN.c.metaexp.CPD-10026_CPD-7986_NADP_NADPH; alcohol dehydrogenase [NAD(P)]; alcohol:NAD(P)+ oxidoreductase; aldehyde reductase (NADPH/NADH); retinal reductase): NADP + H+ + (1S,2S,4S)-Dihydrocarveol = NADPH + (S)-(-)-Citronellal
